SH3P2/OSTF1-CBL-SRC complex

Organism: Homo sapiens

Subunits:
E3 ubiquitin-protein ligase CBL (CBL, UniProt P22681), EC 6.3.2.-. Participates in signal transduction in hematopoietic cells. Adapter protein that functions as a negative regulator of many signaling pathways that start from receptors at the cell surface. Acts as an E3 ubiquitin-protein ligase, which accepts ubiquitin from specific E2 ubiquitin-conjugating enzymes, and then transfers it to substrates promoting their degradation by the proteasome. Recognizes activated receptor tyrosine kinases, including PDGFA, EGF and CSF1, and terminates signaling
Osteoclast-stimulating factor 1 (OSTF1, UniProt Q92882). Induces bone resorption, acting probably through a signaling cascade which results in the secretion of factor(s) enhancing osteoclast formation and activity.
Proto-oncogene tyrosine-protein kinase Src (SRC, UniProt P12931), EC 2.7.10.2. ATP + a [protein]-L-tyrosine = ADP + a [protein]-L-tyrosine phosphate